otud7b (ZFIN:ZDB-GENE-060616-1)
GO-CAM causal activity model. Organism: Danio rerio.

Annotated activities:
- otud7b acts causally upstream of or within Notch signaling pathway [PMID 20040115]